A compound

Properties:
- Formula: C30H29N3O4
- Exact mass: 495.2158
- Mol weight: 495.57

Name of this compound: GW 1929
KEGG compound C15626

Cross-references:
- CAS: 196808-24-9
- PubChem: 17396616
- ChEBI: 79992
- PDB-CCD: EDK[PDBj]
- NIKKAJI: J1.046.636I
